Schematic summary
MicroRNA-17-3p suppresses NF-κB-mediated endothelial inflammation by targeting NIK and IKKβ binding protein. Yin Cai, et al. Acta Pharmacol Sin. 2021 Dec;42(12):2046-2057. PMC8633290, F6

In cultured human endothelial cells, miR-17-3p was upregulated by the bacterial endotoxin LPS, and the upregulation was associated with reduced LPS-induced production of pro-inflammatory cytokine (IL-6), chemokines (IL-8 and MCP-1) and adhesion molecules (ICAM-1, VCAM-1, and E-selectin), and recruitment of monocytes/macrophages to endothelial cells. The anti-inflammatory effect of miR-17-3p involves the inhibition of NF-κB signaling pathway activation (as demonstrated by reduced p65 nucleus translocation and phosphorylation of IκBα and p65) via directly targeting NIBP

Automatic matches of the figure's words to Homo sapiens gene names (unchecked): MIR17, NFKBIA, CXCL8, IL6, IRF6, IKBKG, CHUK, IKBKB, TRAPPC9, CD40, ARHGEF7, ASCC1, H3P40, RELA, SYT1, GORASP1, WNK1, ICAM1, VCAM1
